Analysis of classical signaling pathways and immune infiltration
Development and validation of biomarkers related to anoikis in liver cirrhosis based on bioinformatics analysis. Jiang-Yan Luo, et al. World J Hepatol. 2024 Nov 27;16(11). PMC11586749, F6

Analysis of classical signaling pathways and immune infiltration. A: Classical pathways involving the three biomarkers; B: Idiopathic pulmonary fibrosis-related signaling pathway; C: Proportional stacking plot of immune cell distribution in each sample; D: Boxplot of immune cell distribution between the cirrhosis and control groups; E: Correlation between the biomarkers and differential immune cells

Possible Homo sapiens genes, matched automatically to the figure's text: ACTG1, CCR7, SMAD1, EED, NFYB, BPTF, IRF4, TCF7L2, FOS, SRF, DNMT3A, FGFR1, TP63, EGR1, TFAP4, PBX3, TFAP2C, NR2F1, CREB1, KLF11, ASCL1, MYCN, HDAC1, SFPQ, RFX5, NFYA, SETD1A, TP53, SP1, MBD3, SOX9, KLF1, CBFB, DDX5, SMC3, NFIC, CREBBP, KDM4C, KMT2D, MAX, MYB, CHD2, TCF4, YY1, JUN, TCF3, KDM1A, FOXA1, CDK7, POU2F2, RCOR1, EP300, NIPBL, MYC, RAD21, SMC1A, PBX1, NFKB2, ERG, CEBPA, ASXL1, RBBP5, CDK9, TRIM28, E2F6, STAT1, TAF1, TBP, SNAI2, MYH11, ATF2, GABPA, TAF3, BATF, BCL6, RARA, LMNA, NFKB1, FOXO1, NR1H2, TRIM24, JARID2, CEBPB, TRIM25, KDM4A, MED1, HCFC1, CHD8, MAFK, TAL1, BHLHE40, CHD1, BCOR, LEO1, GATA2, EZH2, PRDM11, ETS1, SUMO2, BCL11A, CDK8, AHR, FOXM1, ZBTB7A, ZBTB48, KLF4, KDM6A, ING2, MEF2A, SUPT5H, CTCF, SP2, STAT3, NR3C1, HEY1, IRF1, FOXA2, HIF1A, TFAP2A, NRF1, KDM2B, VDR, CXXC1, PGR, EBF1, RUNX1T1, RUNX3, AR, LARP7, ZNF143, TCF12, KMT2A, MAZ, FLI1, CNOT3, TLE3, BRD4
